phycoerythrobilin biosynthesis II

Organisms with evidence: Gloeobacter violaceus, Pseudomonas aeruginosa, Neisseria meningitidis, Synechocystis sp. PCC 6803, Arabidopsis thaliana, Corynebacterium diphtheriae, Nostoc sp. PCC 7120 = FACHB-418, Parasynechococcus marenigrum WH 8102, Prochlorococcus phage P-SSM2, Prochlorococcus phage P-SSM4
Source: MetaCyc
The source copy stores no step order; order and directions below are inferred from shared metabolites.

Identifier: PWY-7580
Pathway class: Phycobilin Biosynthesis
Expected taxonomic range: Caudoviricetes; Cyanobacteriota
Key reactions: phycoerythrobilin synthase

Reaction steps:
1. protoheme + 3 oxygen + 6 reduced ferredoxin [iron-sulfur] cluster + 8 H+ => (Z,Z)-biliverdin-IX α + Fe2+ + carbon monoxide + 6 oxidized ferredoxin [iron-sulfur] cluster + 3 H2O (EC 1.14.15.20; RXN-17523)
   enzyme: heme oxygenase [Gloeobacter violaceus], encoded by ho1 (Q7NNK1)
   enzyme: heme oxygenase [Pseudomonas aeruginosa], encoded by bphO (Q9HWR4); cofactors: heme b
   enzyme: heme oxygenase [Neisseria meningitidis], encoded by hemO (Q9RGD9); cofactors: heme b
   enzyme: heme oxygenase [Synechocystis sp. PCC 6803], encoded by pbsA1 (sll1184)
   enzyme: heme oxygenase, gene not recorded
   enzyme: heme oxygenase [Arabidopsis thaliana], encoded by HO1 (At2g26670), HO3 (At1g69720), HO4 (At1g58300); located in chloroplast
   enzyme: heme oxygenase [Corynebacterium diphtheriae], encoded by hmuO (DIP1669); cofactors: heme b
   enzyme: heme oxygenase [Nostoc sp. PCC 7120], encoded by pbsA1 (all1897)
   enzyme: heme oxygenase [Parasynechococcus marenigrum WH 8102], encoded by ho1 (Q7U9T2)
   enzyme: heme oxygenase [Prochlorococcus phage P-SSM2], encoded by ho1
2. (Z,Z)-biliverdin-IX α + 4 reduced ferredoxin [iron-sulfur] cluster + 4 H+ => (3Z)-phycoerythrobilin + 4 oxidized ferredoxin [iron-sulfur] cluster (EC 1.3.7.6; RXN-9292)
   enzyme: phycoerythrobilin synthase, gene not recorded
   enzyme: phycoerythrobilin synthase [Prochlorococcus phage P-SSM4], encoded by pebS
3. (3Z)-phycoerythrobilin => (2R,3E)-phycoerythrobilin (EC 5.2.1.-; RXN-15985; spontaneous)

Genes (9): ho1, bphO, hemO, pbsA1, HO1, hmuO, HO3, HO4, pebS
